MNXR153597: N formimino L glutamate inimohydrolase

Reaction: N-formyl-L-glutamate + NH4(+) = N-formimidoyl-L-glutamate + H2O
Mass and charge balanced.
Compounds:
- N-formyl-L-glutamate (MNXM1287; chebi:17684), C6H7NO5, charge -2, SMILES O=CN[C@@H](CCC(=O)[O-])C(=O)[O-]
- NH4(+) (MNXM729302; chebi:28938), H4N, charge 1, SMILES [H][N+]([H])([H])[H]
- N-formimidoyl-L-glutamate (MNXM496; chebi:58928), C6H9N2O4, charge -1, SMILES [NH2+]=CN[C@@H](CCC(=O)[O-])C(=O)[O-]
- H2O (WATER; mnx:WATER), H2O, charge 0, SMILES [H]O[H]
EC numbers: 3.5.3.13 (formimidoylglutamate deiminase)

The same reaction in each source database:
- BiGG FORGLUIH: Ammonia + N-Formyl-L-glutamate = 2 H+ + H2O H2O + N-Formimidoyl-L-glutamate
- BiGG FORGLUIH2 (N formimino L glutamate inimohydrolase): Ammonium + N-Formyl-L-glutamate = H+ + H2O H2O + N-Formimidoyl-L-glutamate
- KEGG R02286 (N-formimino-L-glutamate iminohydrolase): N-Formimino-L-glutamate + H2O <=> N-Formyl-L-glutamate + Ammonia
- MetaCyc FORMIMINOGLUTAMATE-DEIMINASE-RXN: H2O + N-formimino-L-glutamate => ammonium + N-formyl-L-glutamate
- Rhea 22832: N-formimidoyl-L-glutamate + H2O = N-formyl-L-glutamate + NH4(+)
- SABIO-RK 2251: H2O + N-Formimino-L-glutamate = NH3 + N-Formyl-L-glutamate
- ModelSEED rxn01640 (N-Formimino-L-glutamate iminohydrolase; N-formimino-L-glutamate inimohydrolase; R02286): H2O + N-Formimino-L-glutamate = NH3 + N-Formyl-L-glutamate
- ModelSEED rxn19728 (N-formimidoyl-L-glutamate iminohydrolase; FORMIMINOGLUTAMATE-DEIMINASE-RXN.c; formimidoylglutamate deiminase; formiminoglutamate deiminase; formiminoglutamic iminohydrolase): H2O + N-Formimino-L-glutamate = NH3 + N-formyl-L-glutamate
- ModelSEED rxn41809: H2O + N-Formimino-L-glutamate = NH4+ + N-formyl-L-glutamate
- VMH NFLGLNH: h + Water + N-Formimidoyl-L-glutamate => Ammonium + N-Formyl-L-glutamate
